Organism: Salmonella dublin (strain CT_02021853)

Sub-pathway: chorismate from D-erythrose 4-phosphate and phosphoenolpyruvate
Step 2 of 7: 3-dehydroquinate synthase, gene aroB (SeD_A3854), UniProt B5FJQ9, EC 4.2.3.4
  7-phospho-2-dehydro-3-deoxy-D-arabino-heptonate = 3-dehydroquinate + phosphate [RHEA:21968]
  Cofactors: Co(2+), Zn(2+), NAD(+)
  Location: Cytoplasm
  Function: Catalyzes the conversion of 3-deoxy-D-arabino-heptulosonate 7-phosphate (DAHP) to dehydroquinate (DHQ).
  Evidence for the pathway: by sequence model
Step 3 of 7: 3-dehydroquinate dehydratase, gene aroD (SeD_A1985), UniProt B5FJ82, EC 4.2.1.10
  3-dehydroquinate = 3-dehydroshikimate + H2O [RHEA:21096]
  Evidence for the pathway: by sequence model
Step 4 of 7: Shikimate dehydrogenase (NADP(+)), gene aroE (SeD_A3768), UniProt B5FIX4, EC 1.1.1.25
  shikimate + NADP(+) = 3-dehydroshikimate + NADPH + H(+) [RHEA:17737]
  Evidence for the pathway: by sequence model
Step 4 of 7: Quinate/shikimate dehydrogenase, gene ydiB (SeD_A1984), UniProt B5FJ81, EC 1.1.1.282
  L-quinate + NAD(+) = 3-dehydroquinate + NADH + H(+) [RHEA:22364]
  L-quinate + NADP(+) = 3-dehydroquinate + NADPH + H(+) [RHEA:18425]
  shikimate + NADP(+) = 3-dehydroshikimate + NADPH + H(+) [RHEA:17737]
  shikimate + NAD(+) = 3-dehydroshikimate + NADH + H(+) [RHEA:17741]
  Evidence for the pathway: by sequence model
Step 5 of 7: Shikimate kinase 1, gene aroK (SeD_A3855), UniProt B5FJR0, EC 2.7.1.71
  shikimate + ATP = 3-phosphoshikimate + ADP + H(+) [RHEA:13121]
  Cofactors: Mg(2+)
  Location: Cytoplasm
  Evidence for the pathway: by sequence model
Step 5 of 7: Shikimate kinase 2, gene aroL (SeD_A0426), UniProt B5FKP3, EC 2.7.1.71
  shikimate + ATP = 3-phosphoshikimate + ADP + H(+) [RHEA:13121]
  Cofactors: Mg(2+)
  Location: Cytoplasm
  Evidence for the pathway: by sequence model
Step 6 of 7: 3-phosphoshikimate 1-carboxyvinyltransferase, gene aroA (SeD_A1042), UniProt B5FQ51, EC 2.5.1.19
  3-phosphoshikimate + phosphoenolpyruvate => 5-O-(1-carboxyvinyl)-3-phosphoshikimate + phosphate [RHEA:21256]
  Location: Cytoplasm
  Function: Catalyzes the transfer of the enolpyruvyl moiety of phosphoenolpyruvate (PEP) to the 5-hydroxyl of shikimate-3-phosphate (S3P) to produce enolpyruvyl shikimate-3-phosphate and inorganic phosphate.
  Evidence for the pathway: by sequence model
Step 7 of 7: Chorismate synthase, gene aroC (SeD_A2737), UniProt B5FPM7, EC 4.2.3.5
  5-O-(1-carboxyvinyl)-3-phosphoshikimate = chorismate + phosphate [RHEA:21020]
  Cofactors: FMNH2
  Function: Catalyzes the anti-1,4-elimination of the C-3 phosphate and the C-6 proR hydrogen from 5-enolpyruvylshikimate-3-phosphate (EPSP) to yield chorismate, which is the branch point compound that serves as the starting substrate for the three terminal pathways of aromatic amino acid biosynthesis. This reaction introduces a second double bond into the aromatic ring system.
  Evidence for the pathway: by sequence model

Pathway: chorismate biosynthesis (metabolic intermediate biosynthesis) in Salmonella dublin (strain CT_02021853).
